Complement C1q

Organism: Homo sapiens

Subunits
Complement C1q subcomponent subunit C (C1QC, UniProt P02747). C1q associates with the proenzymes C1r and C1s to yield C1, the first component of the serum complement system. The collagen-like regions of C1q interact with the Ca(2+)-dependent C1r(2)C1s(2) proenzyme complex, and efficient activation of C1 takes place on interaction of the globular heads of C1q with the Fc regions of IgG or IgM antibody present in immune complexes
Complement C1q subcomponent subunit B (C1QB, UniProt P02746). C1q associates with the proenzymes C1r and C1s to yield C1, the first component of the serum complement system. The collagen-like regions of C1q interact with the Ca(2+)-dependent C1r(2)C1s(2) proenzyme complex, and efficient activation of C1 takes place on interaction of the globular heads of C1q with the Fc regions of IgG or IgM antibody present in immune complexes
Complement C1q subcomponent subunit A (C1QA, UniProt P02745). C1q associates with the proenzymes C1r and C1s to yield C1, the first component of the serum complement system. The collagen-like regions of C1q interact with the Ca(2+)-dependent C1r(2)C1s(2) proenzyme complex, and efficient activation of C1 takes place on interaction of the globular heads of C1q with the Fc regions of IgG or IgM antibody present in immune complexes

Reactions it takes part in
C1r,C1s Complex + Complement C1q => [Complement C1q:C1r,C1s Complex]

Regulation
[Complement C1q:C1r,C1s Complex] activates (+) Complement C2 with Mg++
[Complement C1q:C1r,C1s Complex] activates (+) Complement C4